MNXR173165: R06093

Reaction: myo-inositol (MNXM1105941) + alpha-D-galactose (MNXM1364486) = alpha-D-galactosyl-(1->3)-1D-myo-inositol (MNXM1371206) + H2O (WATER)
Mass and charge balanced.
Compounds:
- myo-inositol (MNXM1105941; chebi:17268), C6H12O6, charge 0, SMILES O[C@H]1[C@H](O)[C@@H](O)[C@H](O)[C@@H](O)[C@H]1O
- alpha-D-galactose (MNXM1364486; chebi:28061), C6H12O6, charge 0, SMILES OC[C@H]1O[C@H](O)[C@H](O)[C@@H](O)[C@H]1O
- alpha-D-galactosyl-(1->3)-1D-myo-inositol (MNXM1371206; chebi:17505), C12H22O11, charge 0, SMILES OC[C@H]1O[C@H](O[C@@H]2[C@@H](O)[C@H](O)[C@@H](O)[C@H](O)[C@@H]2O)[C@H](O)[C@@H](O)[C@H]1O
- H2O (WATER; mnx:WATER), H2O, charge 0, SMILES [H]O[H]
EC numbers: 3.2.1.22 (alpha-galactosidase)

The same reaction in each source database:
- ModelSEED rxn15153 (R06093; 1-alpha-D-Galactosyl-myo-inositol galactohydrolase): H2O + Galactinol = L-Inositol + alpha-D-Galactose
